Reaction: Glutaryl-ACP methyl ester + NADP(+) = Enoylglutaryl-[acyl-carrier protein] methyl ester + NADPH
Not balanced or not checked.

The same reaction in each source database:
- BiGG: Nicotinamide adenine dinucleotide phosphate + Glutaryl-ACP methyl ester = Enoylglutaryl-[acyl-carrier protein] methyl ester + H+ + Nicotinamide adenine dinucleotide phosphate - reduced

Names: Enoylglutaryl-ACP methyl ester reduction

Source identifiers: BiGG EGLACPR
MetaNetX MNXR156158
